Alg9: innate immunity interactions
Curated in InnateDB. Organism: Mus musculus.

Alg9 interacts with Irf8 (physical association; Alg9 dna). chromatin immunoprecipitation array, macrophage, ascites, PMID 21731497
Complex of 291 interactors (physical association; G3bp1 rna, Mug1 rna, Sepsecs rna, Kif24 rna, Rtn3 rna, Tmem210 rna, Bpifb5 rna, Bcas1 rna, Mamld1 rna, 4933411K16Rik rna, Mfge8 rna, Tead3 rna, Cope rna, P4htm rna, Dnttip1 rna, Rab11fip2 rna, Dnajc10 rna, Src rna, Fbxo28 rna, Fstl4 rna, Mrpl15 rna, Zc3h10 rna, Mob3b rna, Mt4 rna, Bdkrb1 rna, Hmox1 rna, 6030452D12Rik rna, Ubr3 rna, Ikbke rna, Ctnna1 rna, Dcaf7 rna, Kndc1 rna, Camk1g rna, Dcaf5 rna, Hira rna, Ranbp2 rna, Kpnb1 rna, Mink1 rna, BC025446 rna, 1700019G17Rik rna, Ddx17 rna, Taar9 rna, Pgf rna, Mapk8ip2 rna, Rps2 rna, Slc25a4 rna, Chid1 rna, Slc25a1 rna, Pycrl rna, Tmprss3 rna, Gm6460 rna, Draxin rna, Tnxb rna, Fus rna, Rangap1 rna, Stk17b rna, Gtpbp6 rna, Fgfr4 rna, Miox rna, 2310061C15Rik rna, Tnrc6c rna, Nlrc5 rna, Epn1 rna, Dlst rna, Neu1 rna, Asb13 rna, Rere rna, Luc7l2 rna, Srsf1 rna, Ccnc rna, Ebf4 rna, Chd4 rna, Mknk2 rna, Hadh rna, Scarf2 rna, 2310036O22Rik rna, Acsf2 rna, Cxcr4 rna, Ddi2 rna, Mtch2 rna, Zfp692 rna, Ifngr2 rna, March6 rna, Rundc3a rna, Snhg3 rna, Kpna2 rna, Sox15 rna, BC005537 rna, Hdac10 rna, Pcsk7 rna, Npm3 rna, Pfkl rna, Gabarap rna, Serpina10 rna, Ddx51 rna, Sdk2 rna, Csnk1g2 rna, Pi4ka rna, Rnf115 rna, Sumo3 rna, Gnpat rna, Masp2 rna, Tbrg4 rna, Vamp2 rna, Sdf2l1 rna, Alg9 rna, Cth rna, Parvg rna, Tssk5 rna, Sh3rf1 rna, Zranb2 rna, Sec24c rna, Recql5 rna, Psmd6 rna, Parl rna, Rsl24d1 rna, Rnf5 rna, Mdn1 rna, Rab4b rna, Rexo1 rna, Thumpd3 rna, Atp13a2 rna, Pou2af1 rna, Timm23 rna, Chd3 rna, Tmbim6 rna, Ifrd2 rna, Srsf5 rna, Gnas rna, Smg5 rna, Hnrnpab rna, Mal rna, Pex19 rna, Srpr rna, Rnf4 rna, Olfr1163 rna, Traf2 rna, Bap1 rna, Aspa rna, Shisa5 rna, Acaca rna, Ddx50 rna, Olfr684 rna, Rbx1 rna, Coq6 rna, Dtnb rna, Eif4g1 rna, Morc2a rna, Opn5 rna, Anapc2 rna, Lrrc33 rna, Rabggtb rna, Pdia6 rna, Tcf3 rna, Glt8d1 rna, Wdr61 rna, Inhbb rna, Adnp2 rna, Ilf3 rna, Ubp1 rna, Ranbp3 rna, R3hdm1 rna, Mcm7 rna, Xrn2 rna, Hiat1 rna, Mcm4 rna, Pa2g4 rna, P2rx4 rna, Dand5 rna, Slc29a1 rna, Elovl1 rna, Ccna2 rna, Rbm38 rna, Dtymk rna, Appbp2 rna, ORF61 rna, Mef2d rna, Mkrn1 rna, Tkt rna, Ddx49 rna, Dgkz rna, Amy1 rna, Nat10 rna, Ankzf1 rna, Cabin1 rna, Ptp4a2 rna, Lactb2 rna, Pml rna, Imp3 rna, Polr2d rna, Bst2 rna, Emd rna, 2010204K13Rik rna, D4Wsu53e rna, Lrrc71 rna, Rcl1 rna, Arhgap23 rna, Ahcy rna, Bhlhe40 rna, Cyb5r1 rna, Bag3 rna, Ivns1abp rna, Lphn1 rna, Ak2 rna, Spcs3 rna, Tug1 rna, Nedd8 rna, B4galt1 rna, Pitpnm2 rna, 2410001C21Rik rna, Actc1 rna, Rasal1 rna, Rnf123 rna, TDPOZ1 rna, 1300001I01Rik rna, Xrcc6bp1 rna, Rer1 rna, Cyb5b rna, Pcnp rna, Stmn1 rna, Nup62 rna, Gna11 rna, Ncapd2 rna, Dpp7 rna, Vipas39 rna, Arfgap1 rna, Cd72 rna, Mll2 rna, Klhdc2 rna, Mll3 rna, Rmnd1 rna, 2810008D09Rik rna, Wdr77 rna, Slc35c2 rna, Tlk2 rna, Pdcd6 rna, Irf3 rna, Rgl2 rna, Rrnad1 rna, Clk1 rna, BC005624 rna, Zcchc17 rna, Fermt3 rna, Dync1li1 rna, Ing4 rna, Ace rna, Mettl22 rna, Tef rna, Dnaja3 rna, Pafah1b3 rna, Pdcd11 rna, Atp2a1 rna, Sall1 rna, Ctsa rna, Atg4d rna, Rbm6 rna, Slc25a12 rna, Psmb7 rna, Dctn2 rna, Ino80 rna, Chtop rna, Fbxl3 rna, Bmi1 rna, Csnk1d rna, Arl1 rna, Clcn4-2 rna, Tuba3a rna, Oxct1 rna, Trim25 rna, Tbc1d23 rna, Pnp rna, Mbtd1 rna, Trim11 rna, Akt3 rna, Kif1c rna, Prpsap1 rna, Smap2 rna, Larp1 rna, Olfr456 rna, Supt4h1 rna, Spata2 rna, Uhrf1bp1l rna, Sae1 rna). rna immunoprecipitation, B cell, spleen, PMID 23553835